# UTP pyrophosphatase
KEGG ortholog K07043
Symbol: upp
EC: 3.6.1.-

[Reactions catalysed]
* UTP + H2O <=> UMP + Diphosphate (R00662)

[Pathways]
* Pyrimidine metabolism (map00240)
* Metabolic pathways (map01100)
* Nucleotide metabolism (map01232)

[Functional classification]
* KEGG Orthology (KO) > Not Included in Pathway or Brite > Unclassified: metabolism > Enzymes with EC numbers
* Enzymes > 3. Hydrolases > 3.6  Acting on acid anhydrides > 3.6.1  In phosphorus-containing anhydrides > 3.6.1.-

[Genes in model organisms]
* Escherichia coli K-12 MG1655: ygjP
* Pseudomonas aeruginosa PAO1: PA0560

[Cross-references]
* COG: COG1451

[References]
* Sevin DC et al. Nontargeted in vitro metabolomics for high-throughput identification of novel enzymes in Escherichia coli. Nat Methods 14:187-194 (2017) doi:10.1038/nmeth.4103
